Regulon: Rex regulon
Organism: Caldicellulosiruptor saccharolyticus DSM 8903
Source: RegPrecise 3
Regulator type: Transcription factor
Regulation mode: repressor
Size: 22 genes in 6 operons
Method: comparative genomics reconstruction; positions are relative to the first gene's start codon
Biological process: Energy metabolism
Effector: NADH
Regulator family: Rex
Regulator locus tag: Csac_1220
Regulog: Rex - Thermoanaerobacterales

Regulated operons:
- hydC-CLOLEP_03890-hydD-hydB-hydA. Site: ATGTTAAATTTCTAACAA at -38 (score 5.2). Genes: hydC (Csac_1860): NAD-reducing Fe-hydrogenase, subunit HydC (EC 1.12.7.2); CLOLEP_03890 (Csac_1861): histidine kinase; hydD (Csac_1862): NAD-reducing Fe-hydrogenase, ferredoxin subunit HydD (EC 1.12.7.2); hydB (Csac_1863): NAD-reducing Fe-hydrogenase, subunit HydB (EC 1.12.7.2); hydA (Csac_1864): NAD-reducing Fe-hydrogenase, subunit HydA (EC 1.12.7.2).
- Csac_2425-hydG. Site: ATGTTATAATATTAACAA at -187 (score 5.5). Genes: Csac_2425: hypothetical protein; hydG (Csac_2424): [Fe] hydrogenase maturation protein HydG.
- echA-echB-echC-echD-echE-echF-hypA-hypB-hypF-hypC-hypD-hypE. Site: TTGTTAACAAATTAACTT at -45 (score 5). Genes: echA (Csac_1534): Energy-conserving Ni-Fe hydrogenase (ferredoxin), subunit A; echB (Csac_1535): Energy-conserving Ni-Fe hydrogenase (ferredoxin), subunit B; echC (Csac_1536): Energy-conserving Ni-Fe hydrogenase (ferredoxin), subunit C; echD (Csac_1537): Energy-conserving Ni-Fe hydrogenase (ferredoxin), subunit D; echE (Csac_1538): Energy-conserving Ni-Fe hydrogenase (ferredoxin), subunit E; echF (Csac_1539): Energy-conserving Ni-Fe hydrogenase (ferredoxin), subunit F; hypA (Csac_1540): [NiFe] hydrogenase nickel incorporation protein HypA; hypB (Csac_1541): [NiFe] hydrogenase nickel incorporation-associated protein HypB; hypF (Csac_1542): [NiFe] hydrogenase metallocenter assembly protein HypF; hypC (Csac_1543): [NiFe] hydrogenase metallocenter assembly protein HypC; hypD (Csac_1544): [NiFe] hydrogenase metallocenter assembly protein HypD; hypE (Csac_1545): [NiFe] hydrogenase metallocenter assembly protein HypE.
- rex. Site: ATGTCAAAAAAATATCAA at -39 (score 5.2). Genes: rex (Csac_1220): Redox-sensitive transcriptional regulator Rex.
- adhA3. Sites: TTGACAAAAAACAAACAA at -70 (score 4.8); ATGTTTATATAATAATAA at -53 (score 4.7); ATGTTAATTTTTTAACAG at -30 (score 5.1). Genes: adhA3 (Csac_0622): Alcohol dehydrogenase (EC 1.1.1.1), iron-containing.
- adhA2. Site: ATGTTAAAATTATAACAA at -46 (score 5.6). Genes: adhA2 (Csac_0407): Alcohol dehydrogenase (EC 1.1.1.1), Fe-containing.
